NiaR regulon
Thermotoga maritima MSB8, RegPrecise 3

Biological process: NAD biosynthesis
Effector: Niacin
Regulator family: NiaR
Regulator locus tag: TM1602
Regulog: NiaR - Thermotogales
Regulator type: Transcription factor
Regulation mode: repressor
Size: 5 genes in 2 operons
Method: comparative genomics reconstruction; positions are relative to the first gene's start codon

Regulated operons:
Operon nadB-nadA-nadC
  Site: TTTACAGCAGGTGTAAA at -39 (score 6.9)
  nadB (TM1643): L-aspartate oxidase (EC 1.4.3.16)
  nadA (TM1644): Quinolinate synthase A (EC 2.5.1.72)
  nadC (TM1645): Nicotinate-nucleotide carboxylatingpyrophosphorylase (EC 2.4.2.19)
Operon niaR-niaP
  Site: TTTACAGCAGGTGTAAA at -30 (score 6.9)
  niaR (TM1602): NAD biosynthesis transcription regulator, HTH_11 family
  niaP (TM1603): Niacin transporter NiaP
